Text mining of the figure suggests these Homo sapiens genes: DHH, NOTCH1, SHH, NOTCH4, NOTCH3, NOTCH2, NANOG, IHH

Caption: miR-326 and β-arrestin1 are epigenetically silenced and control stemness features in cerebellar NSCs. We propose a model in which epigenetic silencing of the intragenic miR-326 and its host gene, β-arrestin1, maintains physiological neuronal stemness. In cerebellar NSCs miR-326 and β-arrestin1 are epigenetically silenced through hypermethylation of CpG islands on their common promoter, leading to a permissive molecular environment for the expression of prostemness and proproliferative cues. Upon differentiation or demethylating treatment, the promoter of the locus miR-326/β-arrestin1 is demethylated and thus the expression levels of miR-326 and β-arrestin1 are upregulated. While miR-326 targets molecules belonging to the Hedgehog pathway and the Notch pathway, thus hampering stemness properties, β-arrestin1 acts as a cofactor for the transcriptional activation of p27, leading to cell cycle arrest.
Paper: β-Arrestin1/miR-326 Transcription Unit Is Epigenetically Regulated in Neural Stem Cells Where It Controls Stemness and Growth Arrest. Agnese Po, et al. Stem Cells Int. 2017;2017:5274171. PMC5337365, F7
Pathway figure: miR-326 and Beta-arrestin1 are epigenetically silenced and control stemness features in cerebellar NSCs
